Organism: Mycoplasma genitalium G37
Source: MgenCyc 16.0

The pathway described above is: pyruvate fermentation to acetate II

Identifier: PWY_5482
Pathway class: Pathway
